MNXR134686: reaction in the MetaNetX namespace

Reaction: chlorogenate = trans-5-O-(4-coumaroyl)-D-quinate
Not balanced or not checked.

The same reaction in each source database:
- ModelSEED rxn04435: p-Coumaroyl quinic acid = Chlorogenate
